Organism: Parasynechococcus marenigrum (strain WH8102)

Sub-pathway: AMP from ADP
Step 1 of 1: Adenylate kinase, gene adk (SYNW2086), UniProt Q7U4I1, EC 2.7.4.3
  AMP + ATP = 2 ADP [RHEA:12973]
  Location: Cytoplasm
  Function: Catalyzes the reversible transfer of the terminal phosphate group between ATP and AMP. Plays an important role in cellular energy homeostasis and in adenine nucleotide metabolism.
  Evidence for the pathway: by sequence model

Sub-pathway: AMP from adenine
Step 1 of 1: Adenine phosphoribosyltransferase, gene apt (SYNW0814), UniProt Q7TTW1, EC 2.4.2.7
  AMP + diphosphate = 5-phospho-alpha-D-ribose 1-diphosphate + adenine [RHEA:16609]
  Location: Cytoplasm
  Evidence for the pathway: by sequence model

Pathway: AMP biosynthesis via salvage pathway (purine metabolism) in Parasynechococcus marenigrum (strain WH8102).
